Receptor: CUBN
Organism: Homo sapiens
Protein name: Cubilin

Ligands in cell-cell communication lists:
APOA1 (Apolipoprotein A-I): listed by ConnectomeDB2025, NicheNet v1; predicted; PMID 10371504
Adenosylcobalamin: listed by MEBOCOST; metabolite transporter
CBLIF (Cobalamin binding intrinsic factor): listed by ConnectomeDB2025; PMID 9572993
Calcidiol: listed by MEBOCOST; metabolite transporter
LGALS3 (Galectin-3): listed by NicheNet v1; predicted
LRP2 (Low-density lipoprotein receptor-related protein 2): listed by Baccin 2019 (via LIANA); most lists have ligand and receptor the other way round
SCGB1A1 (Uteroglobin): listed by ConnectomeDB2025; inferred from the human pair; PMID 11278724